Curated chemical-gene interactions, Comparative Toxicogenomics Database
Organism: Mus musculus

The compound results in decreased activity of protein:
- Cyp17a1 (PMID 15555909)

Compound: 3-hydroxy-17-(1H-1,2,3-triazol-1-yl)androsta-5,16-diene (MeSH C439677)
